Pathway: gluconeogenesis
Organism: Plasmodium falciparum

Class: Carbohydrate biosynthesis

Member: Triosephosphate isomerase, gene TPI, UniProt Q07412, EC 5.3.1.1
  D-glyceraldehyde 3-phosphate => dihydroxyacetone phosphate [RHEA:18585] PMID:19622869, PMID:26762569, PMID:7903426
  Evidence for the pathway: curator inference (PMID:7903426)
